butyrophilin subfamily 3 member A1
Class: protein
Family: Butyrophilin and butyrophilin-like proteins
Genes: human BTN3A1

Ligands:
- POM2-C-HMBP (binding; human; PMID 27271567)